# TC 1.G: Viral Fusion Pores

The fusion of two membranes into one is an event shared by intracellular trafficking, fertilization, tissue formation, and viral infection (Earp et al., 2005Jahn et al., 2003; Mohler et al., 2002). On a structural level, fusion results in the unification of the lipid and protein components of the two membranes and the intermixing of the volumes initially bound by them. During membrane fusion, the proximal leaflets of the two membranes merge first, whereas the distal membrane leaflets remain separate until the opening of a fusion pore (Chernomordik and Kozlov, 2005). This intermediate stage, called hemifusion, is a critical event shared by exocytosis, protein trafficking, and viral entry.  The topic of viral fusion peptides has been reviewed (Apellániz et al. 2014).

Three distinct classes of viral membrane fusion proteins have been identified based on structural criteria. In addition, there are at least four distinct mechanisms by which viral fusion proteins can be triggered to undergo fusion-inducing conformational changes. Viral fusion proteins also contain different types of fusion peptides and vary in their reliance on accessory proteins. These differing features combine to yield a rich diversity of fusion proteins. Yet despite this staggering diversity, all characterized viral fusion proteins convert from a fusion-competent state (dimers or trimers, depending on the class) to a membrane-embedded homotrimeric prehairpin, and then to a trimer-of-hairpins that brings the fusion peptide, attached to the target membrane, and the transmembrane domain, attached to the viral membrane, into close proximity, thereby facilitating the union of viral and target membranes. During these conformational conversions, the fusion proteins induce membranes to progress through stages of close apposition, hemifusion, and then the formation of small, and finally large, fusion pores. Clearly, highly divergent proteins have converged on the same overall strategy to mediate fusion, an essential step in the life cycle of every enveloped virus. (White et al., 2008).

White et al 2008 summarize the properties of fusion proteins from fusion proteins of different families of enveloped viruses. The native proteins are proteolytically processed to generate the pore-forming fusion proteins. The native proteins are provided below. Information on these proteins is provided in Table 1 (White et al., 2008).

 

TABLE 1 Fusion proteins from different families of enveloped viruses
Family Proteins Needed Fusion Protein fusion subunit Class Fusion pH Fusion Peptide Location

Information is given for 13 of the 17 families of enveloped viruses and is updated from Table 1 of (Earp et al., 2005). Viruses in parentheses represent examples. NC, not classified. See text for more details.

(a) SU/TM, S1/S2, etc. denote that the indicated subunits are associated, but not disulfide bonded.

(b) Some family members fuse at neutral pH, while others require low pH, in some cases in addition to receptor binding. In the case of herpesviruses, cell type differences have been seen. A need for low pH for fusion of some paramyxoviruses with cells is under investigation (see text).

(c) Paramyxovirus receptor binding (attachment) proteins are denoted HN, H, or G depending on the virus.

(d) Ebola virus requires low endosomal pH for entry but the only confirmed low pH requirement is for the activity of endosomal cathepsins.

(e) Two regions of the Lassa Fever virus GP2, one at and one very close to its N-terminus, have been implicated in fusion (Klewitz et al., 2007), but more work is needed to clarify the locations of arenavirus fusion peptides.

(f) For HCV, several regions in E1 and E2 have been implicated (Lavillette et al., 2007; Poumbourios and Drummer, 2007).

(g) These entries are based only on a predictive analysis (Garry and Garry, 2004).

(h) gB is central to fusion and is a Class III fusion protein, but the gH/gL complex also participates.

(i) Vaccinia virus employs a complex of eight (Wagenaar and Moss, 2007), and perhaps additional (Kochan et al., 2007) proteins.

(j) These are tentative assignments based in part on observations suggesting a need for proteolytic processing within S during virus entry (Glebe and Urban, 2007; Li et al., 2004; Maenz et al., 2007).

Orthomyxoviridae HA HA1-S-S-HA2 I Low N-terminal
Retroviridae Env SU-S-S-TM, SU/TMa I Neutral (Low)b N-terminal (most)
          Internal (ASLV)
Paramyxoviridae F, HNc F2-S-S-F1 I Neutralb N-terminal
Coronaviridae S S1/S2 I Neutral (Low)b Internal
Filoviridae GP GP1-S-S-GP2 I Lowd Internal
Arenaviridae GP, SSP GP1/GP2/SSP I Low (N-terminal)e
Togaviridae E1/E2 E1/E2 II Low Internal
Flaviviridae E(TBEV), E1/E2 (HCV) E, E1/E2f II Low Internal
Bunyaviridae GN/GC GN/GCg IIg Low Internalg
Rhabdoviridae G G III Low Internal (bipartite)
Herpesviridae gB, gD, gH/L gBh, gH/gL III Neutral (Low)b Internal (bipartite)
Poxviridae 8 proteinsi nd NC Neutral (Low)b nd
Hepadnaviridae S, Lj Sj NC Lowj (N-terminal)j

1.G.1  The Viral Pore-forming Membrane Fusion Protein-1 (VMFP1) Family
1.G.2  The Viral Pore-forming Membrane Fusion Protein-2 (VMFP2) Family
1.G.3  The Viral Pore-forming Membrane Fusion Protein-3 (VMFP3) Family
1.G.4  The Viral Pore-forming Membrane Fusion Protein-4 (VMFP4) Family
1.G.5  The Viral Pore-forming Membrane Fusion Protein-5 (VMFP5) Family
1.G.6  The Hepadnaviral S Fusion Protein (HBV-S Protein) Family
1.G.7  The Reovirus FAST Fusion Protein (R-FAST) Family
1.G.8  The Arenavirus Fusion Protein (AV-FP) Family
1.G.9  The Syncytin (Syncytin) Family
1.G.10  The Herpes Simplex Virus Membrane Fusion Complex (HSV-MFC) Family
1.G.11  The Poxvirus Cell Entry Protein Complex (PEP-C) Family
1.G.12  The Avian Leukosis Virus gp95 Fusion Protein (ALV-gp95) Family
1.G.13  The Orthoreovirus Fusion-associated Small Transmembrane (FAST) Family
1.G.14  The Influenza Virus Hemagglutinin/Fusion Pore-forming Protein (Influenza-H/FPP) Family
1.G.15  The Autographa californica Nuclear Polyhedrosis Virus Major Envelope Glycoprotein GP64 (GP64) Family
1.G.16  The Human Immunodeficiency Virus Type 1 (HIV-1) Fusion Peptide (HIV-FP) Family
1.G.17  The Bovine Leukemia Virus Envelope Glycoprotein (BLV-Env) Family
1.G.18  The SARS-CoV Fusion Peptide in the Spike Glycoprotein Precursor (SARS-FP) Family
1.G.19  The Rotavirus Pore-forming Membrane Fusion Complex (Rotavirus MFC) Family
1.G.20  The Hantavirus Gc Envelope Fusion Glycoprotein (Gc-EFG) Family
1.G.21  The Epstein Barr Virus (Human Herpes Virus 4) Gp42 (Gp42) Family
1.G.22  The Cytomegalovirus (Human Herpesvirus 5) Glycoprotein gO (gO) Family
1.G.23  The African Swine Fever Virus (ASFV) Fusion Protein pE199L (ASFV-FP) Family